Relations of Homo sapiens DNAAF9 in Comparative Toxicogenomics Database, through Pathway Commons
Pathway Commons computed the links between genes from records about chemicals. Many just mean that two genes share a chemical or a treatment in the cited papers.

DNAAF9 has its state changed by ABCB1 [PMID 25728017, 28903495]; ALAD [PMID 16341691, 19515364, 20510440, 28903495, 30025905, 30081045]; ALDH2 [PMID 28212632, 28903495]; BACH1 [PMID 28903495, 36096218]; GCLM [PMID 25728017, 28903495]; GSTT1 [PMID 25728017, 28903495]; HECTD4 [PMID 28212632, 28903495]; MT2A [PMID 22005883, 28903495]; MYL2 [PMID 28212632, 28903495]; SLC11A2 [PMID 25483413, 28903495]; SLC4A7 [PMID 17687451, 28903495]; STIM1 [PMID 24953315, 28903495]; TRPC1 [PMID 24953315, 28903495]; VDR [PMID 19515364, 20692022, 23433214, 28903495].
DNAAF9 is affected by 17beta-hydroxy-5alpha-androstan-3-one [PMID 17254854]; 2,3,7,8-tetrachlorodibenzodioxine [PMID 19901195]; Resveratrol [PMID 23557933]; afimoxifene [PMID 19901195]; aflatoxin B1 [PMID 30157460]; benzo[a]pyrene [PMID 20106945, 27901495]; benzo[e]pyrene [PMID 30157460]; cadmium atom [PMID 35301059]; cyclosporin A [PMID 20106945, 25562108]; doxorubicin [PMID 29803840]; exemestane [PMID 17254854]; lead(0) [PMID 28903495]; methapyrilene [PMID 30157460]; nickel sulfate [PMID 22714537]; sodium arsenite [PMID 22714537]; valproic acid [PMID 29154799].